# Acvr2b+Bmpr1a
Organism: Mus musculus

Ligands in cell-cell communication lists:
- Bmp2 (Bone morphogenetic protein 2): listed by LIANA mouse consensus
- Bmp4 (Bone morphogenetic protein 4): listed by LIANA mouse consensus
- Bmp5 (Bone morphogenetic protein 5): listed by LIANA mouse consensus
- Bmp6 (Bone morphogenetic protein 6): listed by LIANA mouse consensus
- Bmp7 (Bone morphogenetic protein 7): listed by LIANA mouse consensus
- Bmp8a (Bone morphogenetic protein 8A): listed by LIANA mouse consensus
- Gdf5 (Growth/differentiation factor 5): listed by LIANA mouse consensus
- Gdf6 (Growth/differentiation factor 6): listed by LIANA mouse consensus
- Gdf7 (Growth/differentiation factor 7): listed by LIANA mouse consensus